RHEA:28566: 3 2,3-dihydroxybenzoyl-5'-AMP + 3 L-seryl-5'-AMP = enterobactin + 6 AMP + 7 H(+)

Participants:
- 3 x 2,3-dihydroxybenzoyl-5'-AMP [2,3-dihydroxybenzoyl 5'-adenylate(1−)]: CHEBI:57417; formula C17H17N5O10P, charge -1; SMILES Nc1ncnc2c1ncn2[C@@H]1O[C@H](COP(=O)([O-])OC(=O)c2cccc(O)c2O)[C@@H](O)[C@H]1O
- 3 x L-seryl-5'-AMP [L-seryl-AMP(1−)]: CHEBI:61231; formula C13H18N6O9P, charge -1; SMILES Nc1ncnc2c1ncn2[C@@H]1O[C@H](COP(=O)([O-])OC(=O)[C@@H](N)CO)[C@@H](O)[C@H]1O
- enterobactin [enterobactin(1−)]: CHEBI:77805; formula C30H26N3O15, charge -1; SMILES O=C(N[C@H]1COC(=O)[C@@H](NC(=O)c2cccc(O)c2O)COC(=O)[C@@H](NC(=O)c2cccc(O)c2O)COC1=O)c1cccc(O)c1[O-]
- 6 x AMP [adenosine 5'-monophosphate(2−)]: CHEBI:456215; formula C10H12N5O7P, charge -2; SMILES Nc1ncnc2c1ncn2[C@@H]1O[C@H](COP(=O)([O-])[O-])[C@@H](O)[C@H]1O
- 7 x H(+) [hydron]: CHEBI:15378; formula H, charge 1; SMILES [H+]
Reaction SMILES (left to right): NC1=NC=NC2=C1N=CN2[C@@H]1O[C@H](COP(=O)([O-])OC(=O)C2=C(O)C(O)=CC=C2)[C@@H](O)[C@H]1O.NC1=NC=NC2=C1N=CN2[C@@H]1O[C@H](COP(=O)([O-])OC(=O)C2=C(O)C(O)=CC=C2)[C@@H](O)[C@H]1O.NC1=NC=NC2=C1N=CN2[C@@H]1O[C@H](COP(=O)([O-])OC(=O)C2=C(O)C(O)=CC=C2)[C@@H](O)[C@H]1O.NC1=NC=NC2=C1N=CN2[C@@H]1O[C@H](COP(=O)([O-])OC(=O)[C@@H](N)CO)[C@@H](O)[C@H]1O.NC1=NC=NC2=C1N=CN2[C@@H]1O[C@H](COP(=O)([O-])OC(=O)[C@@H](N)CO)[C@@H](O)[C@H]1O.NC1=NC=NC2=C1N=CN2[C@@H]1O[C@H](COP(=O)([O-])OC(=O)[C@@H](N)CO)[C@@H](O)[C@H]1O>>O=C(N[C@H]1COC(=O)[C@@H](NC(=O)C2=CC=CC(O)=C2O)COC(=O)[C@@H](NC(=O)C2=C(O)C(O)=CC=C2)COC1=O)C1=CC=CC(O)=C1[O-].NC1=NC=NC2=C1N=CN2[C@@H]1O[C@H](COP(=O)([O-])[O-])[C@@H](O)[C@H]1O.NC1=NC=NC2=C1N=CN2[C@@H]1O[C@H](COP(=O)([O-])[O-])[C@@H](O)[C@H]1O.NC1=NC=NC2=C1N=CN2[C@@H]1O[C@H](COP(=O)([O-])[O-])[C@@H](O)[C@H]1O.NC1=NC=NC2=C1N=CN2[C@@H]1O[C@H](COP(=O)([O-])[O-])[C@@H](O)[C@H]1O.NC1=NC=NC2=C1N=CN2[C@@H]1O[C@H](COP(=O)([O-])[O-])[C@@H](O)[C@H]1O.NC1=NC=NC2=C1N=CN2[C@@H]1O[C@H](COP(=O)([O-])[O-])[C@@H](O)[C@H]1O.[H+].[H+].[H+].[H+].[H+].[H+].[H+]
Status: approved, chemically balanced.
Cross-references: MetaCyc ENTG-RXN
